Pathway figure: NeurimmiRs were found targeting multiple molecules of the integrin and NFKB pathway
Paper: The comprehensive immunomodulation of NeurimmiRs in haemocytes of oyster Crassostrea gigas after acetylcholine and norepinephrine stimulation. Hao Chen, et al. BMC Genomics. 2015;16:942. PMC4650145, F7
Candidate Homo sapiens genes, from OCR of the figure and alias matching: CD40, RAB5C, RAB21, TRAF2, CDC42, ILK, TRAF3, BTK, SUGT1, NOD1, MIB2, CREBBP

Caption: NeurimmiRs were found targeting multiple molecules of the integrin and NF-κB pathway. Diverse signaling molecules, such as RAB-5C, RAB-21, SUGT1, TRAF3, MIB2, CREBBP in integrin and NF-κB pathway were predicted to be targets of NeurimmiRs. Molecules such as ILK (integrin linked kinease), MLC (Myosin light-chain), NIK (NF-KappaB-inducing kinase), IKKs (IkappaB kinases) and cellular component such as cell membrane and nucleus were also demonstrated as reference
